Prg2 (MGI:MGI:103294)
Organism: Mus musculus
Type: Gene Ontology causal activity model

Annotated activities:
- Prg2 acts causally upstream of or within positive regulation of interleukin-4 production [PMID 16926417]
- Prg2 acts causally upstream of or within negative regulation of interleukin-10 production [PMID 16926417]
- Prg2 acts causally upstream of or within defense response to nematode [PMID 16926417]